EC 2.7.11.16: G-protein-coupled receptor kinase (BRENDA) (part 2 of 3)

Ribas, C.; Penela, P.; Murga, C.; Salcedo, A.; Garcia-Hoz, C.; Jurado-Pueyo, M.; Aymerich, I.; Mayor, F. The G protein-coupled receptor kinase (GRK) interactome: Role of GRKs in GPCR regulation and signaling (2007), Biochim. Biophys. Acta, 1768, 913-922.
Organisms: Homo sapiens, Mammalia
Natural substrates and products: GRK activity is regulated by phosphorylation through several kinases and by interactions with several cellular proteins, e.g. calmodulin, caveolin or RKIP, GRK also interacts with PI3K, Akt, GIT or MEK, the interactions occur at the RH and PH domains, overview, the GRK interactome: role of GRKs in GPCR regulation and signaling, detailed overview [Homo sapiens]; G protein-coupled receptor kinases and arrestins are key participants in the canonical pathways leading to phosphorylation-dependent G protein-coupled receptor, GPCR, desensitization, endocytosis, intracellular trafficking and resensitization as well as in the modulation of important intracellular signaling cascades by GPCR, structure-function relationships, overview. GRK activity is tightly modulated by mechanisms including phosphorylation by different kinases and interaction with several cellular proteins such as calmodulin, caveolin or RKIP [Mammalia]
Substrates and products: no interaction of the RH domains of GRK5 and GRK6 with Galpha proteins. GRK5 contains a DNA-binding nuclear localization sequence that allows its binding to DNA and its localization in the nucleus upon GPCR activation, interaction with other oroteins, detailed overview [Mammalia]
Cofactors: ATP [Homo sapiens]
Metals and ions: Mg2+ [Homo sapiens]
Activators (+): phosphorylation activates the enzyme [Homo sapiens]
Inhibitors (-): actin [Homo sapiens]; alpha-actinin [Homo sapiens]; Calmodulin [Homo sapiens]; caveolin [Homo sapiens]; RKIP [Homo sapiens]
Localisation: membrane [Mammalia]; nucleus (GRK5) [Mammalia]
Source tissue: cerebellum (GRK4) [Mammalia]; kidney (GRK4) [Mammalia]; GRK5 and GRK6 are ubiquitously expressed in mammalian tissues [Mammalia]; testis (GRK4) [Mammalia]
Post-translational modification: phosphoprotein (phosphorylation, e.g. by PKA, PKC, ERK1/2 or c-SRC, activates the enzyme) [Homo sapiens]
Subunits: x * 69000, GRK5, SDS-PAGE [Homo sapiens]; x * 69000, about, GRK5 catalytic domain, domain structure, overview [Mammalia]; domain structure of GRK4-6, overview [Homo sapiens]
Molecular weight: 69000 Da (x * 69000, GRK5, SDS-PAGE) [Homo sapiens]; 69000 Da (x * 69000, about, GRK5 catalytic domain, domain structure, overview) [Mammalia]
Names used: G protein-coupled receptor kinase 5 [Homo sapiens]; GRK4 [Mammalia, Homo sapiens]; GRK5 [Mammalia, Homo sapiens]; GRK6 [Mammalia, Homo sapiens]; the enzyme belongs to the GRK4 subfamily [Mammalia, Homo sapiens]

Fraga, S.; Luo, Y.; Jose, P.; Zandi-Nejad, K.; Mount, D.B.; Soares-da-Silva, P. Dopamine D1-like receptor-mediated inhibition of Cl/HCO3- exchanger activity in rat intestinal epithelial IEC-6 cells is regulated by G protein-coupled receptor kinase 6 (GRK 6) (2006), Cell. Physiol. Biochem., 18, 347-360.
Organisms: Rattus norvegicus
Protein: isozyme GRK6 A and GRK6 B
Natural substrates and products: ATP + dopamine D1 receptor -> ADP + phosphorylated dopamine D1 receptor (dopamine D1 receptors in IEC-6 rapidly desensitize to D1-like agonist stimulation and GRK 6 isozymes A and B, but not GRK 4, appear to be involved in agonist-mediated responsiveness and desensitization)
Substrates and products: ATP + dopamine D1 receptor -> ADP + phosphorylated dopamine D1 receptor
Cofactors: ATP
Metals and ions: Mg2+
Inhibitors (-): heparin (inhibits GRK6)
Source tissue: crypt; IEC-6 cell (intestinal epithelial cell line); villus
Names used: by G protein-coupled receptor kinase 6; GRK6

Lodowski, D.T.; Tesmer, V.M.; Benovic, J.L.; Tesmer, J.J. The structure of G protein-coupled receptor kinase (GRK)-6 defines a second lineage of GRKs (2006), J. Biol. Chem., 281, 16785-16793.
Organisms: Homo sapiens
Natural substrates and products: ATP + rhodopsin -> ADP + phosphorylated rhodopsin; GRK6 is a key regulator of dopaminergic signaling and lymphocyte chemotaxis
Substrates and products: GRK6 structure-function relationship determination and analysis
Cofactors: ATP
Metals and ions: Mg2+
Localisation: cell membrane (association of GRK6 with the cell membrane is mediated in part by the palmitoylation of cysteine residues that lie in a C-terminal region)
Post-translational modification: lipoprotein (GRK6 is palmitoylated at Cys561, Cys562, and Cys565)
Variants: C561S/C562S/C565S (site-directed mutagenesis, mutation of palmitoylation sites, the mutant protein retains its ability to phosphorylate rhodopsin, albeit with a 5fold higher Km and 2fold lower Vmax compared with those of wild-type GRK6); F527D (site-directed mutagenesis, mutant structure in comparison to the wild-type enzyme); I165E (site-directed mutagenesis, mutant structure in comparison to the wild-type enzyme); I165E/F527D (site-directed mutagenesis, mutant structure in comparison to the wild-type enzyme); I39E (site-directed mutagenesis, mutant structure in comparison to the wild-type enzyme); I39E/I165E (site-directed mutagenesis, mutant structure in comparison to the wild-type enzyme)
Subunits: dimer (2 * 66050, recombinant acetylated, full-length, palmitoylation-deficient GRK6, mass spectrometry); GRK6 structure-function relationship determination and analysis, the structure involves the RH-kinase domain core, and small and large kinase lobes, comparison to the structure of GRK2, EC 2.7.11.15, overview
Molecular weight: 66050 Da (2 * 66050, recombinant acetylated, full-length, palmitoylation-deficient GRK6, mass spectrometry)
Cloning: expression of GRK6 in both Spodoptera frugiperda Sf9 and Trichoplusia ni High5 insect cells as a soluble, palmitoylation-deficient mutant in which three potential palmitoylation sites, located at Cys561, Cys562, and Cys565, are converted to Ser
Names used: G protein-coupled receptor kinase-6; GRK-6; GRK6 is a member of the GRK4 subfamily of GRKs

Parameswaran, N.; Pao, C.S.; Leonhard, K.S.; Kang, D.S.; Kratz, M.; Ley, S.C.; Benovic, J.L. Arrestin-2 and G protein-coupled receptor kinase 5 interact with NFkappaB1 p105 and negatively regulate lipopolysaccharide-stimulated ERK1/2 activation in macrophages (2006), J. Biol. Chem., 281, 34159-34170.
Organisms: Mus musculus
Natural substrates and products: ATP + protein p105 -> ADP + phosphorylated protein p105; arrestin-2 and GRK5, not GRK6, interact with NFkappaB1 p105 and negatively regulate lipopolysaccharide-stimulated ERK1/2 activation in macrophages, overview
Substrates and products: ATP + protein p105 -> ADP + phosphorylated protein p105 (recombinant GST-tagged p105, residues 497-968, substrate, GRK5 binds and phosphorylates p105, to which arrestin-2 is already C-terminally bound)
Cofactors: ATP
Metals and ions: Mg2+
Source tissue: macrophage
Variants: GRK5 knockdown results in enhanced IkappaB kinase-mediated p105 phosphorylation and degradation, and correlates well with an enhanced LPS-stimulated ERK1/2 phosphorylation
pH optimum: 7.5 (assay at)
Temperature optimum: 30 °C (assay at)
Names used: G protein-coupled receptor kinase 5; GRK5; GRK6

rawaka, S.; Wada, M.; Goto, S.; Karube, H.; Sakamoto, M.; Ren, C.H.; Koyama, S.; Nagasawa, H.; Kimura, H.; Kawanami, T.; Kurita, K.; Tajima, K.; Daimon, M.; Baba, M.; Kido, T.; Saino, S.; Goto, K.; Asao, H.; Kitanaka, C.; Takashita, E.; Hongo, S.; Nakamura, T.; Kayama, T.; Suzuki, Y.; Kobayashi, K.; Kat, K.a.t.a. The role of G-protein-coupled receptor kinase 5 in pathogenesis of sporadic Parkinsons disease (2006), J. Neurosci., 26, 9227-9238.
Organisms: Homo sapiens
Natural substrates and products: ATP + alpha-synuclein -> ADP + phosphorylated alpha-synuclein (GRK5 phosphorylates Ser-129 of alpha-synuclein at the plasma membrane and induces translocation of phosphorylated alpha-synuclein to the perikaryal area, GRK5 promotes alpha-linolenic acid-induced oligomerization of alpha-synuclein, alpha-synuclein phosphorylation by GRK5 plays a crucial role in the pathogenesis of sporadic Parkinson's disease, sPD)
Substrates and products: ATP + alpha-synuclein -> ADP + phosphorylated alpha-synuclein (phosphorylation at Ser129)
Cofactors: ATP
Localisation: plasma membrane
Source tissue: brain (GRK5 accumulates in Lewy bodies and colocalizes with alpha-synuclein in the pathological structures of the brains of sporadic Parkinson's disease patients); neuron; substantia nigra
Variants: K215R (the GRK5 mutant binds to alpha-synuclein but does not phosphorylate it); haplotypic association of the GRK5 gene with susceptibility to sporadic Parkinson's disease, the haplotype contains two functional single-nucleotide polymorphisms, m22.1 and m24, in introns of the GRK5 gene, which bind to Yin Yang-1, YY1, and cAMP response element-binding protein 1, CREB-1, respectively, and increases transcriptional activity of the reporter gene, overview
Cloning: gene GRK5, co-expression with human alpha-synuclein in HEK-293 cells and co-localization in the plasma membrane, functional co-expression of GRK5 and alpha-synuclein in primary cortical neurons from the cerebral cortex of fetal mice
Names used: G-protein-coupled receptor kinase 5; GRK5

Yang, W.; Xia, S. Mechanisms of regulation and function of G-protein-coupled receptor kinases (2006), World J. Gastroenterol., 12, 7753-7757.
Organisms: Homo sapiens
Protein: multiple splice variants of GRK4 and GRK6
Natural substrates and products: ATP + G-protein-coupled receptor -> ADP + phosphorylated G-protein-coupled receptor (leading to receptor endocytosis); GRK-mediated receptor phosphorylation rapidly initiates profound impairment of receptor signaling and desensitization, beta-arrestin-mediated receptor internalization, activity of GRKs and subcellular targeting is tightly regulated by interaction with receptor domains, G protein subunits, lipids, anchoring proteins and calcium-sensitive proteins
Substrates and products: ATP + G-protein-coupled receptor -> ADP + phosphorylated G-protein-coupled receptor; no binding to RH domain of G protein Galphaq and Galpha-11 by GRK4
Cofactors: ATP
Metals and ions: Mg2+
Source tissue: brain (GRK4 predominantly); heart (GRK5 expression is increased in heart failure); kidney (GRK4 predominantly); wide tissue distribution of GRK5 and GRK6; testis (GRK4 predominantly); thyroid gland (increased expression of GRK4 in hyperfunctioning thyroid nodule)
Post-translational modification: phosphoprotein (GRKs are regulated by phopshorylation)
Cloning: co-expression of rat thyrotropin receptor with GRK4, GRK5, and GRK6 in HEK-293 cells, receptor phosphorylation occurs with GRK5 and GRK6
Names used: GRK4; GRK5; GRK6; the enzyme belongs to the GRK4 subfamily, consisting of GRK4, GRK5 and GRK6

Cohn, H.I.; Harris, D.M.; Pesant, S.; Pfeiffer, M.; Zhou, R.H.; Koch, W.J.; Dorn, G.W.; Eckhart, A.D. Inhibition of vascular smooth muscle G protein-coupled receptor kinase 2 enhances alpha1D-adrenergic receptor constriction (2008), Am. J. Physiol. Heart Circ. Physiol., 295, H1695-H1704.
Organisms: Mus musculus
Protein: Grk2 (Q99MK8)
Natural substrates and products: ATP + ATP + G protein-coupled receptor -> ADP + phosphorylated G protein-coupled receptor
Cofactors: ATP
Inhibitors (-): GRK2ct (carboxylterminal portion of GRK2)
Function: malfunction (inhibition of vascular smooth muscle GRK2 enhances beta-adrenergic receptor signaling)
Expression: up-regulated (GRK2 is increased in expression and activity in lymphocytes and vascular smooth muscle in human hypertension)
Source tissue: vascular smooth muscle
Names used: G protein-coupled receptor kinase; GRK2; GRK3; GRK5

Keever, L.B.; Jones, J.E.; Andresen, B.T. G protein-coupled receptor kinase 4gamma interacts with inactive GalphaS and Galpha13 (2008), Biochem. Biophys. Res. Commun., 367, 649-655.
Organisms: Homo sapiens
Protein: GRK4 (P32298)
Substrates and products: GRK4 inhibits GalphaS-coupled GPCR signaling and lacks a PH domain, and GRK4gamma interacts with inactive GalphaS, inactive Gbeta, and inactive Galpha13, and to a lesser extent also with active GalphaS, subunits of heterotrimeric G proteins, overview
Variants: K216M/K217M (a kinase-dead GRK4gamma mutant, that interacts with GalphaS and Galpha13 in the same way as the wild-type GRK4gamma)
Cloning: expression of GRK4gamma in 293T cells, which are devoid of endogenous GRK4gamma
Names used: G protein-coupled receptor kinase 4gamma; GPCR kinase 4; GRK4gamma

Tran, T.M.; Jorgensen, R.; Clark, R.B. Phosphorylation of the beta2-adrenergic receptor in plasma membranes by intrinsic GRK5 (2007), Biochemistry, 46, 14438-14449.
Organisms: Homo sapiens
Protein: GRK5 (P34947)
Natural substrates and products: ATP + [beta2-adrenergic receptor] -> ADP + [beta2-adrenergic receptor] phosphate (GRK5 plays a distinctive role in the phosphorylation of the beta2AR)
Substrates and products: ATP + rhodopsin -> ADP + rhodopsin phosphate (cf. EC 2.7.11.14, rhodopsin is also a substrate of GRK5); ATP + [beta2-adrenergic receptor] -> ADP + [beta2-adrenergic receptor] phosphate (cf. EC 2.7.11.15, recombinant FLAG-tagged beta2-adrenergic receptor stably expressed in HEK-293 cells)
Cofactors: ATP
Metals and ions: Mg2+
Activators (+): isoproterenol (stimulates the phosphorylation activity of GRK5 by10-15fold at 0.001 mM)
Inhibitors (-): Calmodulin (inhibits the phosphorylation of rhodopsin by GRK5)
Localisation: membrane
Source tissue: HEK-293 cell
pH optimum: 7 (assay at)
Temperature optimum: 30 °C (assay at)
Purification: partial purification of GRK5 from HEK-293 cell membranes, separation from GRK2 and GRK6, overview
Names used: GRK5; cf. EC 2.7.11.15 and EC 2.7.11.14

Eijkelkamp, N.; Heijnen, C.J.; Elsenbruch, S.; Holtmann, G.; Schedlowski, M.; Kavelaars, A. G protein-coupled receptor kinase 6 controls post-inflammatory visceral hyperalgesia (2008), Brain Behav. Immun., 23, 18-26.
Organisms: Mus musculus
Protein: Grk6 (O70293) (female and male C57BL/6 mice)
Natural substrates and products: G protein-coupled receptors are involved in regulating pain signaling in the context of inflammation. G protein-coupled receptor kinases modulate signaling through these receptors, GRK6 controls post-inflammatory visceral hyperalgesia, overview
Variants: capsaicin-induced referred hyperalgesia post-colitis is increased in GRK6-deficient mice compared to wild-type mice. However, referred hyperalgesia post-colitis is not affected by ablation of GRK6. GRK6 overexpression inhibits the in vitro sensitization of the capsaicin receptor TRPVI by interleukin 1beta, overview
Names used: G protein-coupled receptor kinase 6; GRK6

Eijkelkamp, N.; Heijnen, C.J.; Lucas, A.; Premont, R.T.; Elsenbruch, S.; Schedlowski, M.; Kavelaars, A. G protein-coupled receptor kinase 6 controls chronicity and severity of dextran sodium sulphate-induced colitis in mice (2007), Gut, 56, 847-854.
Organisms: Mus musculus
Protein: mixed C57Bl/6 x SVJ/129 background mice
Natural substrates and products: GRK6 plays a role in determining the course of inflammation and controls chronicity and severity of dextran sodium sulphate-induced colitis in mice, overview
Variants: severity of colitis is increased in GRK6-deficient and GRK6+/- mice and is accompanied by increased keratinocyte-derived chemokine levels and increased granulocyte infiltration, the chemotactic response of GRK6-/- granulocytes to supernatants of colon cultures is enhanced, phenotype, overview
Names used: G-protein-coupled receptor kinase 6; GRK6

Loniewski, K.; Shi, Y.; Pestka, J.; Parameswaran, N. Toll-like receptors differentially regulate GPCR kinases and arrestins in primary macrophages (2008), Mol. Immunol., 45, 2312-2322.
Organisms: Mus musculus, Mus musculus C57BL/6
Protein: Grk6 (O70293), Grk5 (Q8VEB1) (Grk6 (O70293): GRK6; C57BL/six mice; Grk5 (Q8VEB1): GRK5; C57BL/six mice) [Mus musculus, Mus musculus C57BL/6]
Natural substrates and products: G protein-coupled receptors and Toll-like receptors play a crucial role in the regulation of macrophage biology and innate immunity, overview [Mus musculus, Mus musculus C57BL/6]
Inhibitors (-): activation of Toll-like receptors selectively decreases arrestin-2 and GRK5 protein level in primary macrophages, mechanism, overview; activation of Toll-like receptors selectively decreases arrestin-2 and GRK6 protein level in primary macrophages, mechanism, overview [Mus musculus]
Source tissue: macrophage (peritoneal macrophages, activation of Toll-like receptors selectively decreases arrestin-2 and GRK5 protein level in primary macrophages, mechanism, overview) [Mus musculus]; macrophage (peritoneal macrophages, activation of Toll-like receptors selectively decreases arrestin-2 and GRK6 protein level in primary macrophages, mechanism, overview) [Mus musculus]
Names used: G-protein coupled receptor kinase 5 [Mus musculus]; G-protein coupled receptor kinase 6 [Mus musculus]; GRK5 [Mus musculus]; GRK6 [Mus musculus]

Martini, J.S.; Raake, P.; Vinge, L.E.; DeGeorge, B.; Chuprun, J.K.; Harris, D.M.; Gao, E.; Eckhart, A.D.; Pitcher, J.A.; Koch, W.J. Uncovering G protein-coupled receptor kinase-5 as a histone deacetylase kinase in the nucleus of cardiomyocytes (2008), Proc. Natl. Acad. Sci. USA, 105, 12457-12462.
Organisms: Mus musculus
Protein: Grk5 (Q8VEB1)
Natural substrates and products: GRK5 is important for myocardial regulation, and is up-regulated in the dysfunctional heart. But GRK5 also is a nuclear a class II histone deacetylase kinase that plays a key role in maladaptive cardiac hypertrophy apparently independent of any action directly on G protein coupled receptors, overview. Chronic Gq signaling results in the translocation of GRK5 to the nucleus, where GRK5 activity plays a role in MEF2 activation, which has implications for induction of hypertrophic gene expression. GRK5 interacts with histone deacetylase kinases in vivo
Substrates and products: ATP + alpha1-adrenergic receptor -> ADP + alpha1-adrenergic receptor phosphate (GRK5 is also active with alpha1-adrenergic receptors. GRK5 activity, but not GRK2 activity, toward alpha1-adrenergic receptors can lead to transactivation of the tyrosine kinase receptor for epidermal growth factor in myocytes, cf. EC 2.7.11.15)
Cofactors: ATP
Localisation: chronic Gq signaling results in the translocation of GRK5 to the nucleus, where GRK5 activity plays a role in MEF2 activation, which has implications for induction of hypertrophic gene expression; nucleus
Source tissue: cardiomyocyte
Variants: cardiac GRK5 overexpression augments hypertrophy in vivo, pressure overload causes GRK5 nuclear accumulation in vivo, overview
Cloning: co-overexpression of GRK5 with MEF2 receptor leads to increased MEF2 activity in myocytes
Names used: GRK5

Mayer, G.; Wulffen, B.; Huber, C.; Brockmann, J.; Flicke, B.; Neumann, L.; Hafenbradl, D.; Klebl, B.M.; Lohse, M.J.; Krasel, C.; Blind, M. An RNA molecule that specifically inhibits G-protein-coupled receptor kinase 2 in vitro (2008), RNA, 14, 524-534.
Organisms: Homo sapiens
Protein: GRK5 (P34947)
Substrates and products: GRK5 also phosphorylates rhodopsin, cf. EC 2.7.11.14
Cofactors: ATP
Metals and ions: Mg2+
Inhibitors (-): RNA aptamer C13 (development and synthesis of a highly specific RNA aptamer C13 that potently inhibits GRK2, EC 2.7.11.15, and GRK5, inhibitor secondary structure, overview)
IC50: 0.000079 mM for RNA aptamer C13 (inhibition of GRK5)
pH optimum: 7.4 (assay at)
Temperature optimum: 22 °C (assay at room temperature)
Cloning: expression of GST-tagged GRK5 in Spodoptera frugiperda Sf9 cells using the baculovirus transfection method
Purification: recombinant GST-tagged GRK5 from insect Sf9 cells by ion exchange and heparin affinity chromatography
Names used: G-protein-coupled receptor kinase 5; GRK5

Wang, L.; Gesty-Palmer, D.; Fields, T.A.; Spurney, R.F. Inhibition of WNT signaling by G protein-coupled receptor (GPCR) kinase 2 (GRK2) (2009), Mol. Endocrinol., 23, 1455-1465.
Organisms: Homo sapiens
Natural substrates and products: ATP + ATP + G protein-coupled receptor -> ADP + phosphorylated G protein-coupled receptor
Cofactors: ATP
Function: malfunction (depletion of endogenous GRK2 enhances canonical signaling); physiological function (GRK2 inhibits Wnt1-induced activation of a reporter construct and reduces Wnt3a-dependent stabilization and nuclear translocation of beta-catenin,)
Source tissue: HEK-293 cell
Variants: K220R (kinase-dead mutant)
Application: medicine (inhibition of GRK2 activity in osteoblasts as therapeutic strategy for increasing bone mass)
Names used: G protein-coupled receptor kinase 2; GPCR kinase 2; GRK2

Sorriento, D.; Ciccarelli, M.; Santulli, G.; Campanile, A.; Altobelli, G.G.; Cimini, V.; Galasso, G.; Astone, D.; Piscione, F.; Pastore, L.; Trimarco, B.; Iaccarino, G. The G-protein-coupled receptor kinase 5 inhibits NFkappaB transcriptional activity by inducing nuclear accumulation of IkappaB alpha (2008), Proc. Natl. Acad. Sci. USA, 105, 17818-17823.
Organisms: Homo sapiens
Natural substrates and products: ATP + ATP + G protein-coupled receptor -> ADP + phosphorylated G protein-coupled receptor
Cofactors: ATP
Function: physiological function (the RH domain of GRK5 interacts with IkappaBalpha and causes inhibition of NFkappaB activity, GRK5 overexpression causes nuclear accumulation of IkappaBalpha leading to the inhibition of NFkappaB transcriptional activity, the GRK5-RH domain inhibits TNFalpha transcription, inhibits endothelial cell migration, and vascular tube formation)
Variants: K215R (kinase-dead mutant of GRK5)
Cloning: expressed in BAEC cells and HEK-293 cells
Names used: G-protein-coupled receptor kinase 5; GPCR kinase; GRK5

Chen, X.; Zhu, H.; Yuan, M.; Fu, J.; Zhou, Y.; Ma, L. G-protein-coupled receptor kinase 5 phosphorylates p53 and inhibits DNA damage-induced apoptosis (2010), J. Biol. Chem., 285, 12823-12830.
Organisms: Homo sapiens
Substrates and products: p53 + ATP -> phosphorylated-p53 + ADP
Function: malfunction (knockdown of GRK5 in osteosarcoma cells inhibits DNAdamage-induced apoptosis via a p53-mediated mechanism); malfunction (transient overexpression of GRK5, but not kinase dead mutant K215R, results in a significant increase in p53 phosphorylation); physiological function (GRK5 phosphorylates p53 at Thr-55, which promotes the degradation of p53, leading to inhibition of p53-dependent apoptotic response to genotoxic damage)
Source tissue: U2-OS cell
Variants: K215R (a GRK5 kinase-dead mutant, fails to phosphorylate p53)
pH optimum: 8 (assay at)
Temperature optimum: 30 °C (assay at)
Names used: GRK5

So, C.H.; Michal, A.M.; Mashayekhi, R.; Benovic, J.L. G protein-coupled receptor kinase 5 phosphorylates nucleophosmin and regulates cell sensitivity to polo-like kinase 1 inhibition (2012), J. Biol. Chem., 287, 17088-17099.
Organisms: Homo sapiens
Substrates and products: nucleophosmin 1 + ATP -> phosphorylated nucleophosmin 1 + ADP
Function: malfunction (GRK5-depleted cells are more sensitive to undergoing cell death from polo-like kinase 1 (PLK1) inhibition, and this increased susceptibility corresponds to decreased NPM1 phosphorylation. Conversely, cells with higher GRK5 levels exhibit reduced sensitivity to PLK1 inhibition); physiological function (GRK5 phosphorylates nucleophosmin and regulates the sensitivity of cells to PLK1 inhibition)
Source tissue: HeLa cell
pH optimum: 8 (assay at)
Temperature optimum: 30 °C (assay at)
Names used: GRK5

Michal, A.M.; So, C.H.; Beeharry, N.; Shankar, H.; Mashayekhi, R.; Yen, T.J.; Benovic, J.L. G Protein-coupled receptor kinase 5 is localized to centrosomes and regulates cell cycle progression (2012), J. Biol. Chem., 287, 6928-6940.
Organisms: Homo sapiens
Function: malfunction (knockdown of GRK5 expression leads to G2/M arrest, characterized by a prolonged G2 phase, which can be rescued by expression of wild type but not catalytically inactive GRK5); physiological function (GRK5 is localized in the centrosome and regulates microtubule nucleation and normal cell cycle progression)
Localisation: centrosome (GRK5 co-localizes with gamma-tubulin, centrin, and pericentrin in centrosomes. The centrosomal localization of GRK5 is observed predominantly at interphase and although its localization is not dependent on microtubules, it can mediate microtubule nucleation of centrosome)
Source tissue: HeLa cell
Variants: K215R (catalytically inactive mutant is not able to rescue the phenotype of HeLa GRK5 knockdown cells)
Names used: GRK5

Kim, J.I.; Chakraborty, P.; Wang, Z.; Daaka, Y. G-protein coupled receptor kinase 5 regulates prostate tumor growth (2012), J. Urol., 187, 322-329.
Organisms: Homo sapiens
Function: malfunction (over expression of kinase-inactive K215R GRK5 or GRK5 knockdown leads to G2/M arrest in the cell cycle. Loss of GRK5 activity results in decreased cyclin D1 expression, Rb protein phosphorylation and E2F target gene expression involved in cell cycle control); malfunction (silencing of GRK5 by RNA interference attenuates in vitro cell proliferation. Reduced expression of GRK5 goes ahead with reduced xenograft tumor growth in mice); physiological function (GRK5 has an important role in the regulation of prostate tumor growth)
Source tissue: PC-3 cell (highly expressed)
Variants: K215R (inactive kinase mutant is not able to rescue the phenotype of PC3 cells that stably express lentiviral small hairpin RNA and target GRK5. Over expression of kinase-inactive K215R, GRK5, or GRK5 knockdown leads to G2/M arrest in the cell cycle)
Names used: GRK5

Guo, Q.; Subramanian, H.; Gupta, K.; Ali, H. Regulation of C3a receptor signaling in human mast cells by G protein coupled receptor kinases (2011), PLoS ONE, 6, e22559.
Organisms: Homo sapiens
Function: malfunction (GRK5 or GRK6 knockdown has no effect on C3aR (G protein coupled receptors for C3a) desensitization, but causes a significant decrease in C3a-induced mast cell degranulation. GRK5 or GRK6 knockdown render mast cells more responsive to C3a for ERK1/2 phosphorylation); malfunction (knockdown of GRK2 or GRK3 expression using shRNA causes a more sustained Ca2+ mobilization, attenuated C3aR (G protein coupled receptors for C3a) desensitization, and enhanced degranulation as well as ERK1/2 phosphorylation when compared to shRNA control cells); physiological function (GRK2 and GRK3 are involved in C3aR (G protein coupled receptors for C3a) desensitization); physiological function (GRK5 and GRK6 promote C3a-induced mast cell degranulation but inhibit ERK1/2 phosphorylation via C3aR desensitization-independent mechanisms)
Source tissue: HMC-1 cell
Names used: GRK2; GRK3; GRK5; GRK6

Bychkov, E.; Zurkovsky, L.; Garret, M.B.; Ahmed, M.R.; Gurevich, E.V. Distinct cellular and subcellular distributions of G protein-coupled receptor kinase and arrestin isoforms in the striatum (2012), PLoS ONE, 7, e48912.
Organisms: Rattus norvegicus
Expression: up-regulated (parvalbumin-positive interneurons express more of GRK2 and less of arrestin-2 than medium spiny neurons)
Localisation: cytoplasm; cytoplasm (the GRK5 subcellular distribution in the human striatal neurons is altered by its phosphorylation: phosphorylated GRK5 is found in plasma membrane and cytosolic fractions); membrane (the GRK5 subcellular distribution in the human striatal neurons is altered by its phosphorylation: unphosphorylated enzyme preferentially localizes to synaptic membranes); nucleus (GRK2 is enriched more than 4fold in the nucleus compared to cytoplasm); nucleus (phosphorylated GRK5 is enriched more than 4fold in the nucleus compared to cytoplasm); plasma membrane (the GRK5 subcellular distribution in the human striatal neurons is altered by its phosphorylation: phosphorylated GRK5 is found in plasma membrane and cytosolic fractions)
Source tissue: cholinergic neuron (enriched in GRK2 and GRK5); neuron (parvalbumin-positive interneurons express more of GRK2 and less of arrestin-2 than medium spiny); striatum
Post-translational modification: phosphoprotein (the GRK5 subcellular distribution in the human striatal neurons is altered by its phosphorylation)
Names used: GRK2; GRK5

Chakraborty, P.K.; Zhang, Y.; Coomes, A.S.; Kim, W.J.; Stupay, R.; Lynch, L.D.; Atkinson, T.; Kim, J.I.; Nie, Z.; Daaka, Y. G protein-coupled receptor kinase GRK5 phosphorylates moesin and regulates metastasis in prostate cancer (2014), Cancer Res., 74, 3489-3500.
Organisms: Homo sapiens
Protein: GRK5 (P34947)
Natural substrates and products: ATP + moesin -> ADP + phosphorylated moesin (phosphorylation at Thr66)
Function: physiological function (the enzyme regulates migration and invasion of prostate cancer cells)
Source tissue: DU-145 cell; LNCaP cell; PC-3 cell; prostate cancer cell
Names used: G protein-coupled receptor kinase 5; GRK5

Packiriswamy, N.; Steury, M.; McCabe, I.C.; Fitzgerald, S.D.; Parameswaran, N. Bacterial dose-dependent role of G protein-coupled receptor kinase 5 in Escherichia coli-induced pneumonia (2016), Infect. Immun., 84, 1633-1641.
Organisms: Mus musculus
Protein: Grk5 (Q8VEB1)
Natural substrates and products: ATP + [G-protein-coupled receptor] -> ADP + [G-protein-coupled receptor]phosphate
Function: malfunction (with a sublethal dose of Escherichia coli, GRK5 knockout mice exhibit higher plasma CXCL1/KC levels and enhanced lung neutrophil recruitment early after infection, and lower bacterial loads, than wild type mice. The inflammatory response is also diminished, and resolution of inflammation advanced, in the lungs of GRK5 knockout mice); physiological function (GRK5 negatively regulates CXCL1/KC levels during bacterial pneumonia)
Source tissue: lung; neutrophil (from lung)
Names used: G protein-coupled receptor kinase 5; GRK5

Franklin, J.M.; Carrasco, G.A. G-protein receptor kinase 5 regulates the cannabinoid receptor 2-induced up-regulation of serotonin 2A receptors (2013), J. Biol. Chem., 288, 15712-15724.
Organisms: Rattus norvegicus
Protein: Grk5 (Q62833)
Expression: up-regulated (CP55940 exposure selectively up-regulates GRK5 proteins in rat prefrontal cortex. Sustained activation of CB2 receptors enhances enzyme expression)
Source tissue: prefrontal cortex; rHypoE-22 cell
Names used: G protein-coupled receptor kinase 5; GRK5

Li, L.; Homan, K.T.; Vishnivetskiy, S.A.; Manglik, A.; Tesmer, J.J.; Gurevich, V.V.; Gurevich, E.V. G protein-coupled receptor kinases of the GRK4 protein subfamily phosphorylate inactive G protein-coupled receptors (GPCRs) (2015), J. Biol. Chem., 290, 10775-10790.
Organisms: Homo sapiens
Protein: GRK5 (P34947)
Natural substrates and products: ATP + [G-protein-coupled receptor] -> ADP + [G-protein-coupled receptor]phosphate (GRK5 effectively phosphorylates inactive forms of several G-protein-coupled receptors, including serotonin 5-HT2C, beta2-adrenergic and M2 muscarinic receptors and rhodopsin)
Cloning: expressed in High-5 cells
Purification: Ni-NTA column chromatography
Names used: G protein-coupled receptor kinase 5; GRK5

Allen, S.J.; Parthasarathy, G.; Darke, P.L.; Diehl, R.E.; Ford, R.E.; Hall, D.L.; Johnson, S.A.; Reid, J.C.; Rickert, K.W.; Shipman, J.M.; Soisson, S.M.; Zuck, P.; Munshi, S.K.; Lumb, K.J. Structure and function of the hypertension variant A486V of G protein-coupled receptor kinase 4 (2015), J. Biol. Chem., 290, 20360-20373.
Organisms: Homo sapiens
Protein: GRK4 (P32298)
Natural substrates and products: ATP + [G-protein-coupled receptor] -> ADP + [G-protein-coupled receptor]phosphate
Substrates and products: autophosphorylation of wild type isoform GRK4alpha is required for full kinase activity
Variants: A142V (the mutation is associated with hypertension); A486V (the mutation is associated with hypertension. There is an increased rate of autophosphorylation of a number of residues in the mutant relative to the wild type enzyme); R65L (the mutation is associated with hypertension)
Crystal structure: mutant enzyme A486V crystallized in the presence of 5'-adenylyl beta,gamma-imidodiphosphate, sitting drop vapor diffusion method, at 4°C in 0.1 M sodium citrate, pH 5.0-6.5, 15-27.5% (w/v) polyethylene glycol 3350
Cloning: expressed in Sf21 insect cells
Purification: HisTrap column chromatography, HiTrap SP column chromatography, HiTrap heparin column chromatography and Superdex 75 gel filtration
Names used: G protein-coupled receptor kinase 4; GRK4